One subsystem of OptFlux repository model iVW583, a genome-scale metabolic model of an organism that the file does not name: 43 reactions and 30 genes.

1. ribonucleoside-diphosphate reductase, EC 1.17.4.1
   ADP + RTHIO → DADP + OTHIO  (cytoplasm)
   Genes: Contig869.orf1

2. nucleoside-diphosphate kinase, EC 2.7.4.6
   ATP + DADP ⇌ ADP + DATP  (cytoplasm)
   Genes: Contig797.orf2

3. guanylate kinase, EC 2.7.4.8
   DATP + GMP ⇌ DADP + GDP  (cytoplasm)
   Genes: Contig1666.orf3

4. adenylate kinase, EC 2.7.4.3
   ADP + DADP ⇌ ATP + DAMP  (cytoplasm)
   Genes: Contig2146.orf10

5. deoxyadenosine kinase, EC 2.7.1.46
   ATP + DA ⇌ ADP + DAMP  (cytoplasm)
   Genes: G_0009

6. ribonucleoside-diphosphate reductase, EC 1.17.4.1
   GDP + RTHIO → DGDP + OTHIO  (cytoplasm)
   Genes: Contig869.orf1

7. nucleoside-diphosphate kinase, EC 2.7.4.6
   ATP + DGDP ⇌ ADP + DGTP  (cytoplasm)
   Genes: Contig797.orf2

8. guanylate kinase, EC 2.7.4.8
   ATP + DGMP ⇌ ADP + DGDP  (cytoplasm)
   Genes: Contig1666.orf3

9. amidophosphoribosyltransferase, EC 2.4.2.14
   GLN + PRPP → GLU + PPI + PRAM  (cytoplasm)
   Genes: Contig2126.orf8

10. phosphoribosylamine-glycine ligase, EC 6.3.4.13
   ATP + GLY + PRAM ⇌ ADP + GAR + PI  (cytoplasm)
   Genes: Contig1769.orf3

11. phosphoribosylglycinamide formyltransferase, EC 2.1.2.2
   FTHF + GAR → FGAR + THF  (cytoplasm)
   Genes: Contig2018.orf12

12. phosphoribosylformylglycinamidine synthase, EC 6.3.5.3
   ATP + FGAR + GLN → ADP + FGAM + GLU + PI  (cytoplasm)
   Genes: Contig1987.orf7

13. phosphoribosylformylglycinamidine cyclo-ligase, EC 6.3.3.1
   ATP + FGAM → ADP + AIR + PI  (cytoplasm)
   Genes: Contig2126.orf7

14. phosphoribosylaminoimidazole carboxylase, EC 4.1.1.21
   AIR + ATP + CO2 → ADP + CAIR + PI  (cytoplasm)
   Genes: Contig1940.orf8

15. phosphoribosylaminoimidazolesuccinocarboxamide synthase, EC 6.3.2.6
   ASP + ATP + CAIR ⇌ ADP + PI + SAICAR  (cytoplasm)
   Genes: Contig799.orf1

16. adenylosuccinate lyase, EC 4.3.2.2
   SAICAR ⇌ AICAR + FUM  (cytoplasm)
   Genes: Contig2020.orf8

17. adenylosuccinate lyase, EC 4.3.2.2
   ASUC ⇌ AMP + FUM  (cytoplasm)
   Genes: Contig2020.orf8

18. phosphoribosylaminoimidazolecarboxamide formyltransferase, EC 2.1.2.3
   AICAR + FTHF ⇌ PRFICA + THF  (cytoplasm)
   Genes: Contig2018.orf11

19. phosphoribosylaminoimidazolesuccinocarboxamide synthase, EC 6.3.2.6
   ASP + ATP + CAIR ⇌ ADP + PI + SAICAR  (cytoplasm)
   Genes: Contig2020.orf1

20. thymidine phosphorylase, EC 2.4.2.4
   AD + DR1P ⇌ DA + PI  (cytoplasm)
   Genes: Contig1355.orf2

21. adenosine deaminase, EC 3.5.4.4
   DA → DIN + NH3  (cytoplasm)
   Genes: Contig1654.orf4

22. adenosine deaminase, EC 3.5.4.4
   DA → DIN + NH3  (cytoplasm)
   Genes: Contig2087.orf11

23. hypoxanthine phosphoribosyltransferase, EC 2.4.2.8
   AD + PRPP ⇌ AMP + PPI  (cytoplasm)
   Genes: Contig2115.orf12

24. hypoxanthine phosphoribosyltransferase, EC 2.4.2.8
   GN + PRPP ⇌ GMP + PPI  (cytoplasm)
   Genes: Contig2115.orf12

25. guanylate kinase, EC 2.7.4.8
   ATP + GMP ⇌ ADP + GDP  (cytoplasm)
   Genes: Contig1666.orf3

26. hypoxanthine phosphoribosyltransferase, EC 2.4.2.8
   HYXN + PRPP ⇌ IMP + PPI  (cytoplasm)
   Genes: Contig2115.orf12

27. IMP dehydrogenase, EC 1.1.1.205
   IMP + NAD → NADH + XMP  (cytoplasm)
   Genes: G_0008

28. hypoxanthine phosphoribosyltransferase, EC 2.4.2.8
   PRPP + XAN ⇌ PPI + XMP  (cytoplasm)
   Genes: Contig2115.orf12

29. GMP synthase, EC 6.3.5.2
   ATP + GLN + XMP → AMP + GLU + GMP + PPI  (cytoplasm)
   Genes: Contig1459.orf3

30. adenylosuccinate synthase, EC 6.3.4.4
   ASP + GTP + IMP → ASUC + GDP + PI  (cytoplasm)
   Genes: Contig2076.orf3

31. adenylate kinase, EC 2.7.4.3
   AMP + ATP ⇌ 2 ADP  (cytoplasm)
   Genes: Contig2146.orf10

32. nucleoside-diphosphate kinase, EC 2.7.4.6
   ATP + GDP ⇌ ADP + GTP  (cytoplasm)
   Genes: Contig797.orf2

33. nucleoside-diphosphate kinase, EC 2.7.4.6
   ATP + IDP ⇌ ADP + ITP  (cytoplasm)
   Genes: Contig797.orf2

34. UreD urease, EC 3.5.1.5
   UREA → CO2 + 2 NH3  (cytoplasm)
   Genes: Contig1858.orf3

35. UreG urease, EC 3.5.1.5
   UREA → CO2 + 2 NH3  (cytoplasm)
   Genes: Contig1858.orf4

36. UreF urease, EC 3.5.1.5
   UREA → CO2 + 2 NH3  (cytoplasm)
   Genes: Contig1858.orf5

37. alpha subunit urease, EC 3.5.1.5
   UREA → CO2 + 2 NH3  (cytoplasm)
   Genes: Contig1858.orf6

38. Beta subunit urease, EC 3.5.1.5
   UREA → CO2 + 2 NH3  (cytoplasm)
   Genes: Contig1858.orf7

39. urease, EC 3.5.1.5
   UREA → CO2 + 2 NH3  (cytoplasm)
   Genes: Contig1858.orf8

40. allantoinase, EC 3.5.2.5
   ATN ⇌ ATT  (cytoplasm)
   Genes: Contig1377.orf3

41. purine-nucleoside phosphorylase, EC 2.4.2.1
   AD + R1P ⇌ ADN + PI  (cytoplasm)
   Genes: Contig1770.orf4

42. adenosine deaminase, EC 3.5.4.4
   ADN → INS + NH3  (cytoplasm)
   Genes: Contig1654.orf4

43. adenosine deaminase, EC 3.5.4.4
   ADN → INS + NH3  (cytoplasm)
   Genes: Contig2087.orf11

Subsystem: Purine metabolism